# DHX58
Organism: Homo sapiens
Protein name: ATP-dependent RNA helicase DHX58

Ligands in cell-cell communication lists:
- Adenosine triphosphate: listed by MetaLinksDB; metabolite inhibition; score 909
- Calcium: listed by MetaLinksDB; metabolite binding; score 297
- Polyethylene glycol: listed by MetaLinksDB; metabolite binding; score 672
- Sulfate: listed by MetaLinksDB; metabolite binding; score 800